Organism: Mycobacterium ulcerans (strain Agy99)

Sub-pathway: 1,4-dihydroxy-2-naphthoate from chorismate
Step 2 of 7: 2-succinyl-5-enolpyruvyl-6-hydroxy-3-cyclohexene-1-carboxylate synthase, gene menD (MUL_0654), UniProt A0PLU9, EC 2.2.1.9
  isochorismate + 2-oxoglutarate + H(+) = 5-enolpyruvoyl-6-hydroxy-2-succinyl-cyclohex-3-ene-1-carboxylate + CO2 [RHEA:25593]
  Cofactors: Mg(2+), Mn(2+), thiamine diphosphate
  Function: Catalyzes the thiamine diphosphate-dependent decarboxylation of 2-oxoglutarate and the subsequent addition of the resulting succinic semialdehyde-thiamine pyrophosphate anion to isochorismate to yield 2-succinyl-5-enolpyruvyl-6-hydroxy-3-cyclohexene-1-carboxylate (SEPHCHC).
  Evidence for the pathway: by sequence model
Step 4 of 7: o-succinylbenzoate synthase, gene menC (MUL_0652), UniProt A0PLU7, EC 4.2.1.113
  (1R,6R)-6-hydroxy-2-succinyl-cyclohexa-2,4-diene-1-carboxylate = 2-succinylbenzoate + H2O [RHEA:10196]
  Cofactors: a divalent metal cation
  Function: Converts 2-succinyl-6-hydroxy-2,4-cyclohexadiene-1-carboxylate (SHCHC) to 2-succinylbenzoate (OSB).
  Evidence for the pathway: by sequence model

Pathway: 1,4-dihydroxy-2-naphthoate biosynthesis (quinol/quinone metabolism) in Mycobacterium ulcerans (strain Agy99).
